# Isoleucine Biosynthesis (SMP0000838, PW000818)

Organism: Escherichia coli
Category: Metabolite Pathway / Metabolic

## Summary
Isoleucine biosynthesis begins with L-threonine from the threonine biosynthesis pathway. L-threonine interacts with threonine dehydratase biosynthetic releasing water, a hydrogen ion and (2Z)-2-aminobut-2-enoate. The latter is isomerized into a 2-iminobutanoate which interacts with water and a hydrogen ion spontaneously, resulting in the release of ammonium and 2-ketobutyric acid. 2-ketobutyric acid reacts with pyruvic acid and hydrogen ions through an acetohydroxybutanoate synthase / acetolactate synthase 2 resulting in carbon dioxide and (S)-2-Aceto-2-hydroxybutanoic acid. (S)-2-Aceto-2-hydroxybutanoic acid is reduced by an NADPH driven acetohydroxy acid isomeroreductase releasing NADP and acetohydroxy acid isomeroreductase. The latter compound is dehydrated by a dihydroxy acid dehydratase resulting in 3-methyl-2-oxovaleric acid. This compound reacts in a reversible reaction with L-glutamic acid through a Branched-chain-amino-acid aminotransferase resulting in oxoglutaric acid and L-isoleucine. L-isoleucine can also be transported into the cytoplasm through two different methods: a branched chain amino acid ABC transporter or a branched chain amino acid transporter BrnQy.

## Reactions and transport
1. L-Threonine => Water + (2Z)-2-aminobut-2-enoate + Hydrogen Ion; catalyst: threonine deaminase (ilvA); EC 4.3.1.19
2. (2Z)-2-aminobut-2-enoate => 2-iminobutanoate; spontaneous
3. 2-iminobutanoate + Water + Hydrogen Ion => Ammonium + 2-Ketobutyric acid; spontaneous
4. Hydrogen Ion + Pyruvic acid + 2-Ketobutyric acid => (S)-2-Aceto-2-hydroxybutanoic acid + Carbon dioxide; catalyst: acetolactate synthase / acetohydroxybutanoate synthase 3 (ilvH, ilvI), acetohydroxybutanoate synthase / acetolactate synthase 2 (ilvN, ilvB), acetohydroxybutanoate synthase / acetolactate synthase (ilvM, ilvG); EC 2.2.1.6
5. (S)-2-Aceto-2-hydroxybutanoic acid + Hydrogen Ion + NADPH => (R) 2,3-Dihydroxy-3-methylvalerate + NADP; catalyst: acetohydroxy acid isomeroreductase (ilvC)
6. (R) 2,3-Dihydroxy-3-methylvalerate => Water + 3-Methyl-2-oxovaleric acid; catalyst: dihydroxy acid dehydratase (ilvD)
7. L-Glutamic acid + 3-Methyl-2-oxovaleric acid => Oxoglutaric acid + L-Isoleucine; catalyst: branched-chain amino-acid aminotransferase (ilvE)
8. L-Isoleucine [Periplasmic Space] + Adenosine triphosphate [Cytosol] + Water [Cytosol] => L-Isoleucine [Cytosol] + Adenosine diphosphate [Cytosol] + Phosphate [Cytosol] + Hydrogen Ion [Cytosol]; catalyst: branched chain amino acid ABC transporter (livF, livG, livJ, livM, livH) in Inner Membrane
9. Transport: Sodium [Periplasmic Space] + L-Isoleucine [Periplasmic Space] => Sodium [Cytosol] + L-Isoleucine [Cytosol]; transporter: Branched-chain amino acid transport system 2 carrier protein (brnQ)
10. 3-Methyl-2-oxovaleric acid <=> 2-Keto-3-methyl-valerate; spontaneous

## Linked pathways
Threonine Biosynthesis (SMP0000837) via L-Threonine

## Proteins
Branched-chain-amino-acid aminotransferase (ilvE, P0AB80); Acetolactate synthase isozyme 1 small subunit (ilvN, P0ADF8); Acetolactate synthase isozyme 1 large subunit (ilvB, P08142); Branched-chain amino acid transport system 2 carrier protein (brnQ, P0AD99); Acetolactate synthase isozyme 2 small subunit (ilvM, P0ADG1); Acetolactate synthase isozyme 3 large subunit (ilvI, P00893); Acetolactate synthase isozyme 3 small subunit (ilvH, P00894); High-affinity branched-chain amino acid transport ATP-binding protein livG (livG, P0A9S7); Threonine dehydratase biosynthetic (ilvA, P04968); Leu/Ile/Val-binding protein (livJ, P0AD96); Dihydroxy-acid dehydratase (ilvD, P05791); High-affinity branched-chain amino acid transport ATP-binding protein livF (livF, P22731); Ketol-acid reductoisomerase (ilvC, P05793); High-affinity branched-chain amino acid transport system permease protein livH (livH, P0AEX7); Acetolactate synthase isozyme 2 large subunit (ilvG, P00892); High-affinity branched-chain amino acid transport system permease protein livM (livM, P22729)

## Metabolites
(2Z)-2-aminobut-2-enoate; (R) 2,3-Dihydroxy-3-methylvalerate; (S)-2-Aceto-2-hydroxybutanoic acid; 2-Keto-3-methyl-valerate; 2-Ketobutyric acid; 2-iminobutanoate; 3-Methyl-2-oxovaleric acid; Adenosine diphosphate; Adenosine triphosphate; Ammonium; Carbon dioxide; Hydrogen Ion; L-Glutamic acid; L-Isoleucine; L-Threonine; NADP; NADPH; Oxoglutaric acid; Phosphate; Pyruvic acid; Sodium; Water

## References
PMID 5076220, PMID 16743051, PMID 4573981, PMID 2675968, PMID 370104, PMID 355220, PMID 378964, PMID 13727223, PMID 4562389, PMID 13405870, PMID 2473940, PMID 3315862, PMID 3550695, PMID 3897211, PMID 1569580, PMID 2989782, PMID 2989781, PMID 7686882, PMID 6308579, PMID 1630901, PMID 9278503, PMID 3003115, PMID 1379743, PMID 7771772